Caption: Intelligent responsive systems for Alzheimer's disease (AD) treatment. (A) MAPLEX system, which uses light to trigger drug release. CD9‐mMaple3‐Drugs‐Exos are engineered exosomes. Upon exposure to 405 nm light, the cargo proteins detach and enter cells, where siBACE1 reduces the production of amyloid‐beta (Aβ) by inhibiting β‐secretase activity. (B) TSEL and APBP systems, which respond to reactive oxygen species (ROS) in the AD brain. TSEL releases siBACE1 and pTREM2 via a ROS‐sensitive bond, reducing Aβ and modulating microglia. APBP releases p‐Nrf2 in ROS‐rich areas, activating antioxidant pathways and reducing inflammation
Paper: Engineering exosomes for Alzheimer's disease: Multi‐target therapeutic strategies from pathogenesis to clinical translation. Yuehan Zhang, et al. Clin Transl Med. 2025 Dec;15(12). PMC12706182, F6
Pathway figure: Intelligent responsive systems for Alzheimer's disease (AD) treatment
